Caption: Scheme of 2-deoxyglucose (2-DG)-mediated metabolic effects. 2-deoxyglucose (2-DG) inhibits glycolysis by blocking hexokinase and phosphohexoseisomerase. Fatty acids and ketone bodies, for example β-hydroxybutyrate, enter the metabolic pathway downstream of this block and thus enable the citric acid cycle and oxidative phosphorylation.
Paper: Rescue of 2-Deoxyglucose Side Effects by Ketogenic Diet. Martin Voss, et al. Int J Mol Sci. 2018 Aug;19(8):2462. PMC6121440, F1
Pathway figure: Scheme of 2-deoxyglucose (2-DG)-mediated metabolic effects
